Drug: Urcosimod (USAN)
KEGG drug D13113

[Properties]
- Formula: C101H152N14O27
- Exact mass: 1993.0951
- Mol weight: 1994.36

[Efficacy]
- Analgesic (ophtalmic), Anti-inflammatory (ophthalmic)

[Targets]
- CMKLR1 (ChemR23)

[Classification]
- Target-based classification of drugs > Cytokines and receptors > Cytokine receptors > Chemokine receptors > CMKLR1 (ChemR23)

[Comment]
- Treatment of dry eye and neuropathic corneal pain

[Cross-references]
- CAS: 1610366-43-2
- PubChem: 508750783
